secreted Xwnt8 inhibitor sizzled
KEGG ortholog K23599
Symbol: SZL

## Functional classification
* KEGG Orthology (KO) > Brite Hierarchies > Protein families: metabolism > Peptidases and inhibitors
* Peptidases and inhibitors > Peptidase inhibitors > Family I93

## Genes in model organisms
* Danio rerio (zebrafish): 101884738, szl

## References
* Salic AN et al. Sizzled: a secreted Xwnt8 antagonist expressed in the ventral marginal zone of Xenopus embryos. Development 124:4739-48 (1997) PMID:9428410
